# MutL-UvrD DNA helicase complex
Organism: Escherichia coli K-12
Complex Portal accession: CPX-5542

DNA helicase complex, involved in the recognition and repair of base-base and small insertion/deletion mismatches that appear as a consequence of DNA polymerase errors during replication or homologous recombination. Strand recognition necessary for removal of DNA biosynthetic errors from the daughter strand is based on the transient absence of d(GATC) methylation in the newly synthesized DNA strand (hemimethylation). Repair is initiated by the binding of mutS to a mismatch or to a small insertion-deletion loop. Assembly of the rotation-coupled diffusion-mediated MutHLS complex (CPX-5541) leads to activation of the mutH endonuclease which can cleave either side of the mismatch. The MutL-UvrD complex forms near an mutH strand scission tethering it to the mismatched DNA where it randomly unwinds and rezips the DNA that is alternately bound and released by ssb (P0AGE0). When MutL-UvrD unwinding reaches an adjacent mutH GATC incision site, the intervening fragment is released creating an SSB bound gap.

Gene Ontology: single-stranded 3'-5' DNA helicase activity (GO:1990518); single-stranded DNA-dependent ATP-dependent DNA helicase complex (GO:0017117); ATP binding (GO:0005524); DNA binding (GO:0003677); mismatch repair involved in maintenance of fidelity involved in DNA-dependent DNA replication (GO:0070716)

Components:
1. uvrD (DNA helicase II, UniProt P03018)
2. mutL (DNA mismatch repair protein MutL, UniProt P23367)

EC: 3.6.4.12
Rhea reactions: RHEA:13065
Evidence: physical interaction evidence used in manual assertion (ECO:0000353); intact:EBI-2506148
References: PMID 31757945